Pathway figure: Intracellular mechanisms activated by leucine
Paper: Reviewing the Effects of l-Leucine Supplementation in the Regulation of Food Intake, Energy Balance, and Glucose Homeostasis. João A.B. Pedroso, et al. Nutrients. 2015 May;7(5):3914-3937. PMC4446786, F1
Text mining of the figure suggests these Homo sapiens genes: IGF1, SLC1A5, SLC7A5, JAK2, IRS1, IRS2, MT-TA, RHEB, DEPTOR, MLST8
Text mining of the figure suggests these Mus musculus genes: Igf1, Slc1a5, Slc7a5, Jak2, Irs1, Irs2, mt-Ta, Rheb, Mtor, Deptor, Mlst8

Caption: Intracellular mechanisms activated by leucine. The mammalian target of rapamycin complex 1 (mTORC1) comprises mTOR, Raptor, mLST8, PRAS40, and DEPTOR. mTORC1 is activated by amino acids (especially leucine) as well as by hormones such as leptin, insulin, and IGF-1. mTORC1 can be activated by different pathways. Hormonal activation primarily occurs through the TSC complex. However, amino acid-dependent mTORC1 activation occurs through the Rag complex. The leucyl-tRNA synthetase is responsible for sensing leucine cellular levels and activating the Rag complex. The cellular uptake of L-glutamine and its subsequent rapid efflux in the presence of leucine represent the rate-limiting step of mTOR activation. The protein p70-S6 kinase 1 (S6K1) and eukaryotic initiation factor 4E (eIF4E) binding protein 1 (4E-BP1) are key downstream targets of mTORC1. S6K1 also phosphorylates components of the insulin signaling pathway, which may lead to insulin resistance in situations of nutrient abundance such as in obesity. The anorexigenic effects of leptin require both the phosphatidylinositol-4,5-bisphosphate 3-kinase (PI3K) and mTOR/S6K1 signaling pathways. Because mTOR is a downstream target of PI3K signaling, the acute anorexigenic effects of leptin may depend on the PI3K/mTOR/S6K1 pathway.
